Pathway figure: Phenylpropanoid pathway for the biosynthesis of anthocyanin
Paper: Differential expression of anthocyanin biosynthesis genes in Daucus carota callus culture in response to ammonium and potassium nitrate ratio in the culture medium. Kirti R. Saad, et al. 3 Biotech. 2018 Oct;8(10):431. PMC6163111, F1

Caption: Phenylpropanoid pathway for the biosynthesis of anthocyanin. Enzymes include: PAL phenylalanine ammonia lyase, C4H cinnamate 4-hydroxylase, 4CL 4-coumaroyl: CoA-ligase, CHS chalcone synthase, CHI chalcone isomerase, F3H flavanone 3-hydroxylase, DFR dihydroflavonol reductase, ANS anthocyanidin synthase, LDOX leucoanthocyanidin dioxygenase, UFGT UDP glucose:flavonoid-3-O-glucosyltransferase
